SNCA expression
Parkinson's Disease Map. Organism: Homo sapiens.

Interactions:
1. G-actin (globular actin:MRTFA) [neuron] => MRTFA [neuron] + filamentous actin [neuron] (catalysed by RHOA {GTP, active} [neuron]; PMID 21699982)
2. MRTFA [neuron] => MRTFA [nucleus] (transport; PMID 21699982)
3. GATA2 [nucleus] + SRF [nucleus] => TF MKL/GATA2 (SRF:GATA2) {active} [nucleus] (association; catalysed by MRTFA [nucleus]; PMID 21699982)
4. TF MKL/GATA2 (SRF:GATA2) {active} [nucleus] activates SNCA mRNA [nucleus] (PMID 21699982, 26002080, 18669654)
5. DNMT1 [neuron] + SNCA [neuron] => DNMT1:SNCA [neuron] (PMID 21296890)
6. DNMT1 [neuron] => DNMT1 [nucleus] (inhibited by DNMT1:SNCA [neuron]; PMID 21296890)
7. DNMT1 [nucleus] activates DNA methylation [nucleus] (PMID 21296890)
8. DNA methylation [nucleus] inhibits SNCA mRNA [nucleus] (PMID 21296890, 20445061, 22042430, 21124796)
9. SNCA [nucleus] => SNCA [neuron] (uncertain step; catalysed by HSP70 [neuron]; PMID 23389286)
10. SNCA [neuron] => SNCA [nucleus] (uncertain step; possibly catalysed by Importin alpha [neuron]; inhibited by SNCA {mutated A53T} [neuron]; requires SNCA {mutated A30P} [neuron], ROS [neuron]; catalysed by HSP70 [neuron], GRK5 [neuron]; PMID 23973294, 23389286, 16480958, 22705949)
11. SNCA [nucleus] => SNCA {phosphorylated at S129} [neuron] (uncertain step; catalysed by PLK2 [neuron], PLK3 [neuron]; PMID 23389286, 19074459)
12. SNCA [nucleus] and TP53 [nucleus] inhibits NOTCH1 mRNA [nucleus] (PMID 22833673)
13. NOTCH1 mRNA [nucleus] activates neurogenesis [nucleus] (PMID 22833673)
14. TF ZSCAN21 (ZSCAN21) {active} [nucleus] may trigger SNCA mRNA [nucleus] (PMID 26002080, 26907683)
15. TF EN1 (EN1) {active} [nucleus] activates SNCA mRNA [nucleus] (PMID 18044702, 24685177)
16. TF EMX2 (EMX2) {active} [nucleus] activates SNCA mRNA [nucleus] (PMID 27096366)
17. TF NKX6-1 (NKX6-1) {active} [nucleus] activates SNCA mRNA [nucleus] (PMID 27096366)

Genes: DNMT1, SNCA, ZSCAN21, MRTFA, SRF, GATA2, EN1, NKX6-1, EMX2, GRK5, TP53, NOTCH1, PLK3, PLK2, RHOA, HSPA1A

Small molecules and drugs: ROS

Outcomes and processes: DNA methylation, neurogenesis